EC 2.7.2.10, phosphoglycerate kinase (GTP) (SABIO-RK enzyme)
Other names: GTP:3-phospho-D-glycerate 1-phosphotransferase
Class: Transferases > Transferring phosphorous-containing groups > Phosphotransferases with a carboxyl group as acceptor

Reactions measured:
- Glycerate 3-phosphate + ATP <-> Glycerate 1,3-bisphosphate + ADP
- Glycerate 3-phosphate + GTP <-> Glycerate 1,3-bisphosphate + GDP
- Glycerate 3-phosphate + ITP <-> Glycerate 1,3-bisphosphate + IDP
- ATP + 3-Phospho-D-glycerate <-> ADP + 3-Phospho-D-glyceroyl phosphate
- GTP + 3-Phospho-D-glycerate <-> GDP + 3-Phospho-D-glyceroyl phosphate